Pathway figure: The core molecular pathway of cuproptosis excess intracellular copper triggers cuproptosis through a mitochondria‐dependent pathway
Paper: Cuproptosis at the Crossroads of Tumor Microenvironment Inflammation and Metabolic Rewiring Mechanisms and Therapeutic Opportunities. Yan Wang, et al. Mediators Inflamm. 2026;2026(NA). PMC12972595, F1
Automatic matches of the figure's words to Homo sapiens gene names (unchecked): DLAT, LIAS, FES

Caption: Schematic of the core molecular pathway of cuproptosis excess intracellular copper triggers cuproptosis through a mitochondria‐dependent pathway. Copper ions (Cu2+) enter the cell via the CTR1 transporter and are reduced to Cu+ by FDX1 in the mitochondria. Cu+ then directly binds to lipoylated DLAT, a key protein in the TCA cycle. This binding causes the oligomerization and aggregation of DLAT, which subsequently causes loss of Fe–S cluster proteins. The outcome of the chain reaction culminates in the mitochondrial respiratory failure, the loss of the ATP, and the eventual death of cells. The mechanisms illustrated are summarized from Tsvetkov et al. [11] and Dreishpoon et al. [17]. CTR1, copper transporter 1; FDX1, ferredoxin 1; DLAT, dihydrolipoamide S‐acetyltransferase; TCA, tricarboxylic acid; Fe–S, iron–sulfur. Created with Biorender.com
